Pathway figure: KEGG GO pathways of selected apple Full-length cDNA OvereXpressing (FOX) Arabidopsis mutant lines
Paper: Fox Hunting in Wild Apples: Searching for Novel Genes in Malus Sieversii. Michael Wisniewski, et al. Int J Mol Sci. 2020 Dec;21(24):9516. PMC7765095, Figure 2
Automatic matches of the figure's words to Homo sapiens gene names (unchecked): MAK, CRY1, CRYZ, ELF3

Caption: KEGG GO pathways of selected apple Full-length cDNA OvereXpressing (FOX) Arabidopsis mutant lines. Pathways reflect known genes from Malus × domestica but are not necessarily specific to M. × domestica. Gene names in red indicate apple FOX inserts. (a) Plant hormone signaling pathways and MAPK/cold signaling pathway. (b) Plant pathogen and MAPK signaling pathways. (c) Plant circadian rhythm pathways. Adapted from KEGG [,].
